Reaction: NADH (MNXM10) + H(+) (MNXM1) + 3alpha,7alpha,12alpha-trihydroxy-5beta-cholestan-27-al (MNXM867) = (25R)-5beta-cholestane-3alpha,7alpha,12alpha,26-tetrol (MNXM1104088) + NAD(+) (MNXM8)
Mass and charge balanced.
Compounds:
- NADH (MNXM10; chebi:57945), C21H27N7O14P2, charge -2, SMILES NC(=O)C1=CN([C@@H]2O[C@H](COP(=O)([O-])OP(=O)([O-])OC[C@H]3O[C@@H](N4C=NC5=C4N=CN=C5N)[C@H](O)[C@@H]3O)[C@@H](O)[C@H]2O)C=CC1
- H(+) (MNXM1; mnx:PROTON), H, charge 1, SMILES [H+]
- 3alpha,7alpha,12alpha-trihydroxy-5beta-cholestan-27-al (MNXM867; biggM:CE4872), C27H46O4, charge 0, SMILES CC(C=O)CCC[C@@H](C)[C@H]1CCC2C3C(C[C@@H](O)[C@@]21C)C1(C)CC[C@H](O)CC1C[C@@H]3O
- (25R)-5beta-cholestane-3alpha,7alpha,12alpha,26-tetrol (MNXM1104088; chebi:48939), C27H48O4, charge 0, SMILES C[C@@H](CO)CCC[C@@H](C)[C@H]1CC[C@H]2[C@@H]3[C@H](O)C[C@@H]4C[C@H](O)CC[C@]4(C)[C@H]3C[C@H](O)[C@]12C
- NAD(+) (MNXM8; chebi:57540), C21H26N7O14P2, charge -1, SMILES NC(=O)C1=CC=C[N+]([C@@H]2O[C@H](COP(=O)([O-])OP(=O)([O-])OC[C@H]3O[C@@H](N4C=NC5=C4N=CN=C5N)[C@H](O)[C@@H]3O)[C@@H](O)[C@H]2O)=C1

The same reaction in each source database:
- BiGG: H+ + Nicotinamide adenine dinucleotide - reduced + 3alpha,7alpha,12alpha-trihydroxy-5beta-cholestan-27-al = Nicotinamide adenine dinucleotide + 3alpha,7alpha,12alpha,26-Tetrahydroxy-5beta-cholestane

Names: RE2625

Source identifiers: BiGG RE2625C, BiGG RE2625M
MetaNetX MNXR103703
